SPP1 (secreted phosphoprotein 1)
Signalling relations curated in SPIKE. Organism: Homo sapiens.

Upstream: HNF1B regulates (effect not stated) SPP1 by transcription regulation [Senkel 2005, PMID 16297991]
Interacts with: ITGA5 (IP) [PMID 16713569]; SGTA (IP) [PMID 16189514, 16713569]; CD44 (IP) [PMID 16713569]; ABCF3 (IP) [PMID 16169070, 16713569]; ITGAV (IP) [PMID 16713569]; IGFBP5 (IP) [PMID 16713569]; PDLIM7 (IP) [PMID 16189514, 16713569]; UBQLN4 (IP) [PMID 16713569]; CTNNBL1 (IP) [PMID 16189514, 16713569]